Ortholog: Ras-related protein Rab-15
KEGG ortholog K07908
Symbol: RAB15

Functional classification:
KEGG Orthology (KO) > Brite Hierarchies > Protein families: genetic information processing > Membrane trafficking
KEGG Orthology (KO) > Brite Hierarchies > Protein families: signaling and cellular processes > Exosome
KEGG Orthology (KO) > Brite Hierarchies > Protein families: signaling and cellular processes > GTP-binding proteins
Membrane trafficking > Protein recycling > Rab GTPases and associated proteins > Rab GTPases
Exosome > Exosomal proteins > Exosomal proteins of colorectal cancer cells
GTP-binding proteins > Small (monomeric) G-proteins > Rab Family > Rab15

Genes in model organisms:
Homo sapiens (human): RAB15
Mus musculus (house mouse): Rab15
Rattus norvegicus (rat): Rab15
Danio rerio (zebrafish): rab15

References:
Strick DJ and Elferink LA. Rab15 effector protein: a novel protein for receptor recycling from the endocytic recycling compartment. Mol Biol Cell 16:5699-709 (2005) doi:10.1091/mbc.E05-03-0204
